Organism: Homo sapiens
Source: PhosphoSitePlus regulatory sites

Modified sites with a known effect (1):
- S226 phosphorylation: SVTLFGEsAGAASVS | domain COesterase | function: enzymatic activity, inhibited | PMID 22444575

Protein: BCHE (butyrylcholinesterase)
Protein type: EC 3.1.1.8; Hydrolase; Nuclear envelope; Secreted; Secreted, signal peptide
UniProt: P06276
